UMP biosynthesis via de novo pathway in Cronobacter sakazakii (strain ATCC BAA-894) (Enterobacter sakazakii)

Class: Pyrimidine metabolism

Sub-pathway: (S)-dihydroorotate from bicarbonate
Step 2 of 3: Aspartate carbamoyltransferase catalytic subunit, gene pyrB (ESA_03481), UniProt A7MQG0, EC 2.1.3.2
  carbamoyl phosphate + L-aspartate = N-carbamoyl-L-aspartate + phosphate + H(+) [RHEA:20013]
  Function: Catalyzes the condensation of carbamoyl phosphate and aspartate to form carbamoyl aspartate and inorganic phosphate, the committed step in the de novo pyrimidine nucleotide biosynthesis pathway.
  Evidence for the pathway: by sequence model
Step 3 of 3: Dihydroorotase, gene pyrC (ESA_02286), UniProt A7MG30, EC 3.5.2.3
  (S)-dihydroorotate + H2O = N-carbamoyl-L-aspartate + H(+) [RHEA:24296]
  Cofactors: Zn(2+)
  Evidence for the pathway: by sequence model

Sub-pathway: orotate from (S)-dihydroorotate (quinone route)
Step 1 of 1: Dihydroorotate dehydrogenase (quinone), gene pyrD (ESA_02402), UniProt A7MEW0, EC 1.3.5.2
  (S)-dihydroorotate + a quinone = orotate + a quinol [RHEA:30187]
  Cofactors: FMN
  Location: Cell membrane; Peripheral membrane protein
  Evidence for the pathway: by sequence model

Sub-pathway: UMP from orotate
Step 1 of 2: Orotate phosphoribosyltransferase, gene pyrE (ESA_04090), UniProt A7MQA9, EC 2.4.2.10
  orotidine 5'-phosphate + diphosphate = orotate + 5-phospho-alpha-D-ribose 1-diphosphate [RHEA:10380]
  Cofactors: Mg(2+)
  Function: Catalyzes the transfer of a ribosyl phosphate group from 5-phosphoribose 1-diphosphate to orotate, leading to the formation of orotidine monophosphate (OMP).
  Evidence for the pathway: by sequence model
